Teniposide Action Pathway (SMP0000443, PW000246)

Organism: Homo sapiens
Category: Metabolite Pathway / Drug Action

Reactions and transport
1. Transport: Teniposide [Cytoplasm] => Teniposide [Extracellular Space]
2. NADH + Oxygen + Teniposide => Water + Formaldehyde + NAD + Teniposide catechol derivative; catalyst: Cytochrome P450 3A5 (CYP3A5), Cytochrome P450 3A4 (CYP3A4); in Endoplasmic Reticulum Membrane
3. Transport: Teniposide catechol derivative [Cytoplasm] => Teniposide catechol derivative [Extracellular Space]
4. NAD + Teniposide catechol derivative => NADH + Teniposide o-quinone derivative; catalyst: Myeloperoxidase (MPO); EC 1.11.2.2; in Endoplasmic Reticulum Membrane

Regulation
Inhibition (-): Teniposide [Cytoplasm]; Teniposide inhibits DNA topoisomerase 2-alpha; DNA topoisomerase 2-alpha (TOP2A) [Nucleus]
Activation (+): Oxidative DNA Damage (Cell Death)

Linked pathways
Teniposide inhibits DNA topoisomerase 2-alpha; Oxidative DNA Damage (Cell Death)

Proteins
DNA topoisomerase 2-alpha (TOP2A, P11388); Cytochrome P450 3A4 (CYP3A4, P08684); Cytochrome P450 3A5 (CYP3A5, P20815); Myeloperoxidase (MPO, P05164)

Metabolites
Formaldehyde; NAD; NADH; Oxygen; Teniposide; Teniposide catechol derivative; Teniposide o-quinone derivative; Water

Summary
Teniposide is a type of chemotherapy drug, derived from the epipodophyllotoxin form the American Mayapple plant. Teniposide is related to etoposide, another anti-cancer drug. It works in a similar way, inhibiting topoisomerase II. This causes single- and double-stranded DNA breaks. These breaks cause cell growth to stop and prevents cancer cells from entering mitosis. It is administered through an intravenous infusion. It is used to treat many cancers such as lymphoma, leukemia (acute lymphocytic), and neuroblastoma.

References
PMID 3006680, PMID 3047665, PMID 9381984, PMID 2845399, PMID 8393377, PMID 9795238, PMID 11181494, PMID 3460094, PMID 3267210, PMID 8569713, PMID 7811260, PMID 2732228, PMID 3029127, PMID 2444596, PMID 3654979